A KEGG ortholog group

Pathways:
* Two-component system (map02020)

Functional classification:
* KEGG Orthology (KO) > Brite Hierarchies > Protein families: metabolism > Protein kinases
* KEGG Orthology (KO) > Brite Hierarchies > Protein families: signaling and cellular processes > Two-component system
* Enzymes > 2. Transferases > 2.7  Transferring phosphorus-containing groups > 2.7.13  Protein-histidine kinases > 2.7.13.3  histidine kinase
* Protein kinases > Histidine kinases > OmpR family
* Two-component system > OmpR family > CssS-CssR (secretion stress response)

Name of this ortholog: two-component system, OmpR family, sensor histidine kinase CssS
KEGG ortholog K07650
Symbol: cssS
EC: 2.7.13.3

Genes in model organisms:
* Bacillus subtilis subsp. subtilis 168: cssS

Cross-references:
* COG: COG0642
* GO: 0000155

References:
* Hyyrylainen HL et al. A novel two-component regulatory system in Bacillus subtilis for the survival of severe secretion stress. Mol Microbiol 41:1159-72 (2001) doi:10.1046/j.1365-2958.2001.02576.x
